Ortholog: L-cysteine desulfhydrase
KEGG ortholog K22207
Symbol: LCD
EC: 4.4.1.28

[Reactions catalysed]
  L-Cysteine + H2O <=> Hydrogen sulfide + Pyruvate + Ammonia (R00782)

[Pathways]
  Cysteine and methionine metabolism (map00270)
  Metabolic pathways (map01100)

[Functional classification]
  Enzymes > 4. Lyases > 4.4  Carbon-sulfur lyases > 4.4.1  Carbon-sulfur lyases (only sub-subclass identified to date) > 4.4.1.28  L-cysteine desulfidase

[Genes in model organisms]
  Arabidopsis thaliana (thale cress): LCD, AT5G26600
  Oryza sativa japonica (Japanese rice): L-CDes1, 4325157

[Cross-references]
  GO: 0080146

[References]
  Jin Z et al. Hydrogen sulfide improves drought resistance in Arabidopsis thaliana. Biochem Biophys Res Commun 414:481-6 (2011) doi:10.1016/j.bbrc.2011.09.090
